Organism: Homo sapiens

Components:
1. HTR3A (5-hydroxytryptamine receptor 3A, UniProt P46098)
2. HTR3C (5-hydroxytryptamine receptor 3C, UniProt Q8WXA8)

Ligands: Serotonin (5-hydroxytryptamine, CHEBI:28790)
Disease: Schizophrenia [MONDO:0005090]: A severe emotional disorder of psychotic depth characteristically marked by a retreat from reality with delusion formation, hallucinations, emotional disharmony, and regressive behaviour.; Depression [EFO:0003761]: Severe mental disorder with onset in MIDDLE AGE, marked by withdrawl, abnormal affect, disturbed intellectual processes, and there may be regression.; Bipolar disorder [MONDO:0004985]: A major affective disorder marked by severe mood swings (manic or major depressive episodes) and a tendency to remission and recurrence.; Post-operative nausea and vomiting [EFO:0004888]: Emesis and queasiness occurring after anesthesia.; Chemotherapy-induced nausea and vomiting [EFO:0006911]: Emesis and queasiness occurring after chemotherapy.; Radiation-induced nausea and vomiting [EFO:0006912]: Emesis and queasiness occurring after radiotherapy.
Reactome: R-HSA-6792758
ChEMBL targets: CHEMBL4296091
Evidence: physical interaction evidence used in manual assertion (ECO:0000353); intact:EBI-11163575
References: PMID 24528238, PMID 17392525

Complex: 5-hydroxytryptamine-3A/C receptor complex
Complex Portal accession: CPX-276
Also called: 5-hydroxytryptamine 3A/C receptor complex; 5-hydroxytryptamine-gated receptor channel; 5-hydroxytryptamine-gated receptor 3A/C complex; 5-HT3-A/C receptor complex; 5HT-3A/C receptor complex; 5HT3-A/C receptor complex; 5-HT-3A/CR complex; 5HT3A/C-R complex; HT-R3A/C complex; HTR3A/C complex; Serotonin-3A/C receptor complex; Serotonin 3A/C receptor complex; Serotonin receptor 3A/C complex; Serotonin-gated receptor 3A/C complex; Serotonin-activated receptor 3A/C complex; 5-HT-3A/C receptor complex; 5-HT3A/C receptor complex; 5HT3A/C receptor complex; 5-HT-3A/C-R complex; 5-HT3A/CR complex; 5-HT3A/C-R complex; 5HT3A/CR complex; HT-R3-A/C complex; HTR3-A/C complex; Serotonin-gated receptor channel; Serotonin 3 (5-HT3) receptor; 5-hydroxytryptamine-3A/C ion channel receptor complex; 5-hydroxytryptamine-3A/C cation-selective channel receptor complex; 5-hydroxytryptamine-3A/C cation channel receptor complex; 5-hydroxytryptamine receptor 3A/C complex

Inward-rectifying, ligand-gated ion channel, which when activated by 5-hydroxytryptamine (5-HT, serotonin) causes fast neuronal depolarization and excitation or modulation of neurotransmitter release depending on their neuronal localisation (central and/or peripheral nervous system). A cation-specific, but otherwise relatively non-selective, ion channel with low conductance. Ca2+-permeability is related to subunit composition with 5HT3A homopentamers being more permeable than 5HT3A/B heteropentamers. Found pre- and post-synaptically but with different properties - pre-synaptic 5-HT3 receptors are predominantly calcium-permeant while post-synaptic receptors are permeant to Na+ and K+. Also Mg2+ permeant. Pre-synaptic depolarisations are generally slower than post-synaptic depolarisations. 5-HT3 receptors increase the frequency of spontaneous excitatory post-synaptic currents (sEPSCs) or miniature EPSCs (mEPSCs). These may be related to 5-HT3-induced depolarisation of pre-synaptic membranes and subsequent activation of cholinergic or glutamatergic neurotransmissions or evoked excitatory post-synaptic currents (eEPSCs) or spontaneous inhibitory post-synaptic currents (sIPSCs) related to GABAergic neurotransmissions post-synaptic 5-HT3 receptor activation. High levels of expression are found in the vagal terminals of the dorsal vagal complex where it is involved in the vomiting reflex (especially post-operative and chemotherapy- and radiation-induced vomiting and nausea), in the amygdala and the hippocampi. 5-HT3 receptor antagonists therefore act as effective anti-emetic drugs. Lower levels of expression are found in the forebrain with higher relative expression in the striatum than the cortical regions. Involved in processes associated with emotion, cognition, memory and pain perception. Involved in ganglionic transmission in the myenteric plexus in the mucosal layer and expressed in the gastrointestinal (GI) tract serotonin mediates control over a variety of physiological functions such as the contraction/relaxation of smooth muscle, and peristaltic and secretory reflexes, directly or indirectly through intrinsic primary afferent neurons. Plays an important role in the regulation of inflammation and immune responses in the peripheral nervous system. Activation of 5-HT3 receptors on visceral afferents in some irritable bowel syndrome (IBS) patients results in visceral hypersensitivity. Chaperone proteins assist assembly, modifications and export from the ER followed by transport in vesicle-like structures along microtubules to the plasma membrane where they typically form clusters in F-actin-rich regions.

Properties: Pentamer that forms a central channel. Each subunit consists of a large, N-terminal, extracellular domain, four transmembrane (TM) domains (M1-M4), of which M2 lines the channel, as well as intra- and extracellular loops connecting the TM domains and an extracellular C-terminus. Cation selectivity is determined by the M2 TM domain as well as the cytoplasmic M3-M4 loop while conductance efficiency is related to residues in the M3-M4 loop. The 5-HT3A subunits, at least, are N-glycosylated and phosphorylated in the cytoplasmic M3-M4 loop. The 5-HT3A subunit exists as different splice variants in different mammalian species, some of which are only functional in complex with canonical chains.

Gene Ontology: transmembrane transport (GO:0055085); serotonin binding (GO:0051378); serotonin-gated cation-selective channel activity (GO:0022850); serotonin-activated cation-selective channel complex (GO:1904602); serotonin receptor signaling pathway (GO:0007210)